Category: Pneumoconiosis
Organism: Homo sapiens
Source: DisGeNet, disease

Members (14):
- ACAN, ATR, CA1, CA3, CDH23, H3-4, HS3ST6, IL27RA, IL4, MDM4, OVGP1, PTPRZ1, TICAM1, TMPRSS3